Relations of Homo sapiens sebacic acid in Recon X, through Pathway Commons
Pathway Commons derived these pairs by rule from the database's reactions. Any PMIDs belong to those reactions, and may not test the pair.

sebacic acid is used to produce adenosine 5'-monophosphate.
sebacic acid reacts with coenzyme A(4-).